dTMP de novo biosynthesis

Organism: Homo sapiens
Source: HumanCyc (Pathway Commons 12) PWY66-385

Background Cellular dTTP levels need to be carefully regulated for efficient DNA replication in the cell nucleus and mitochondria (PMID 9148948). An imbalance of cellular dTTP results in the incorporation of uracil into DNA which can cause instability in the nuclear genome and mitochondrial dysfunction (PMID 21876188). There are two pathways to ensure the requisite synthesis of thymidine nucleotides. A salvage pathway occurs in both the cytoplasm and the mitochondria which can convert thymidine to dTMP and subsequently dTTP, catalyzed by thymidine kinase and nucleotide kinases respectively (PMID 14519855). However, mitochondrial DNA replication cannot be sustained by this pathway alone and requires a second de novo dTMP synthesis pathway (PMID 21876188). About this Pathway Two of the enzymes in this pathway, hs11096-monomer and hs00049-monomer (SHMT2) are known to be localized to the mitochondria in mammalian cells. The third enzyme dihydrofolate reductase-like protein 1 (DHFRL1) initially considered a pseudogene (PMID 3341383), has been shown to be a unique mitochondrial isozyme of hs09699-monomer (DHFR) (PMID 21876188). DHFR does not localize to the mitochondria. Folates like tetrahydrofolate and tetrahydrofolate glutamate function as cofactors and are crucial for the proper functioning of this pathway. They mediate the one carbon transfers necessary for the synthesis of dTMP. They are also required for the synthesis of purines, methionine and glycine (PMID 14519855). Indeed, folate deficiency is associated with an increase in uracil misincorporation into DNA, with subsequent chromosome breakage and micronucleus formation (PMID 9096386). This has major implications for the development of cancer.
PMID: 21876188

Steps in order, forming a cycle whose starting point here is arbitrary:

Reaction 1: 7,8-dihydrofolate + NADPH + H+ → tetrahydrofolate + NADP+
Inputs: NADPH + 7,8-dihydrofolate + H+
Outputs: NADP+ + tetrahydrofolate
Compartment: cytosol
Catalyst: dihydrofolate reductase (DHFR) | dihydrofolate reductase-like protein 1 (ENSG00000178700-MONOMER) (EC 1.5.1.3)
PMID: 21876188
Next: step 2

Reaction 2: L-serine + tetrahydrofolate ↔ glycine + 5,10-methylenetetrahydrofolate + H2O
Inputs: tetrahydrofolate + ser
Outputs: gly + H2O + 5,10-methylenetetrahydrofolate
Compartment: cytosol
Catalyst: SHMT (SHMT1) | SHMT (SHMT2) [mitochondrion] (EC 2.1.2.1)
Where:
  gly = glycine
PMID: 8999870
Next: step 3

Reaction 3: dUMP + 5,10-methylenetetrahydrofolate → dTMP + 7,8-dihydrofolate
Inputs: 5,10-methylenetetrahydrofolate + dUMP
Outputs: dTMP + 7,8-dihydrofolate
Compartment: cytosol
Catalyst: TS (TYMS) (EC 2.1.1.45)
PMID: 2656695
Next: step 1

Members (5): DHFR, ENSG00000178700-MONOMER, SHMT1, SHMT2, TYMS